Organism: Chlamydia pneumoniae (Chlamydophila pneumoniae)

Sub-pathway: isopentenyl diphosphate from 1-deoxy-D-xylulose 5-phosphate
Step 1 of 6: 1-deoxy-D-xylulose 5-phosphate reductoisomerase, gene dxr (CPn_0345), UniProt Q9Z8J8, EC 1.1.1.267
  1-deoxy-D-xylulose 5-phosphate + NADPH + H(+) => 2-C-methyl-D-erythritol 4-phosphate + NADP(+) [RHEA:13717]
  Cofactors: Mg(2+), Mn(2+)
  Evidence for the pathway: by sequence model
Step 2 of 6: 2-C-methyl-D-erythritol 4-phosphate cytidylyltransferase, gene ispD (CPn_0579), UniProt Q9Z7X5, EC 2.7.7.60
  2-C-methyl-D-erythritol 4-phosphate + CTP + H(+) = 4-CDP-2-C-methyl-D-erythritol + diphosphate [RHEA:13429]
Step 4 of 6: 2-C-methyl-D-erythritol 2,4-cyclodiphosphate synthase, gene ispF (CPn_0547), UniProt Q9Z805, EC 4.6.1.12
  4-CDP-2-C-methyl-D-erythritol 2-phosphate = 2-C-methyl-D-erythritol 2,4-cyclic diphosphate + CMP [RHEA:23864]
  Cofactors: a divalent metal cation
  Function: Involved in the biosynthesis of isopentenyl diphosphate (IPP) and dimethylallyl diphosphate (DMAPP), two major building blocks of isoprenoid compounds. Catalyzes the conversion of 4-diphosphocytidyl-2-C-methyl-D-erythritol 2-phosphate (CDP-ME2P) to 2-C-methyl-D-erythritol 2,4-cyclodiphosphate (ME-CPP) with a corresponding release of cytidine 5-monophosphate (CMP).
  Evidence for the pathway: by sequence model
Step 5 of 6: 4-hydroxy-3-methylbut-2-en-1-yl diphosphate synthase (flavodoxin), gene ispG (CPn_0373), UniProt Q9Z8H0, EC 1.17.7.3
  (2E)-4-hydroxy-3-methylbut-2-enyl diphosphate + oxidized [flavodoxin] + H2O + 2 H(+) = 2-C-methyl-D-erythritol 2,4-cyclic diphosphate + reduced [flavodoxin] [RHEA:43604]
  Cofactors: [4Fe-4S] cluster
  Function: Converts 2C-methyl-D-erythritol 2,4-cyclodiphosphate (ME-2,4cPP) into 1-hydroxy-2-methyl-2-(E)-butenyl 4-diphosphate.
  Evidence for the pathway: by sequence model
Step 6 of 6: 4-hydroxy-3-methylbut-2-enyl diphosphate reductase, gene ispH (CPn_1017), UniProt Q9Z6P2, EC 1.17.7.4
  isopentenyl diphosphate + 2 oxidized [2Fe-2S]-[ferredoxin] + H2O = (2E)-4-hydroxy-3-methylbut-2-enyl diphosphate + 2 reduced [2Fe-2S]-[ferredoxin] + 2 H(+) [RHEA:24488]
  dimethylallyl diphosphate + 2 oxidized [2Fe-2S]-[ferredoxin] + H2O = (2E)-4-hydroxy-3-methylbut-2-enyl diphosphate + 2 reduced [2Fe-2S]-[ferredoxin] + 2 H(+) [RHEA:24825]
  Cofactors: [4Fe-4S] cluster
  Evidence for the pathway: by sequence model

Pathway: isopentenyl diphosphate biosynthesis via DXP pathway (isoprenoid biosynthesis) in Chlamydia pneumoniae (Chlamydophila pneumoniae).
